MNXR153648: Glycolipid 1,3-alpha-D-mannosyltransferase (CHO)

Reaction: GDP (MNXM1103285) + Alpha D mannosyl beta D mannosyl diacylchitobiosyldiphosphodolichol (MNXM4456) = GDP-alpha-D-mannose (MNXM1104188) + Beta D Mannosyldiacetylchitobiosyldiphosphodolichol (MNXM4485)
Not balanced or not checked.
Compounds:
- GDP (MNXM1103285; chebi:58189), C10H12N5O11P2, charge -3, SMILES NC1=NC2=C(N=CN2[C@@H]2O[C@H](COP(=O)([O-])OP(=O)([O-])[O-])[C@@H](O)[C@H]2O)C(=O)N1
- Alpha D mannosyl beta D mannosyl diacylchitobiosyldiphosphodolichol (MNXM4456; biggM:m1macchitppdol)
- GDP-alpha-D-mannose (MNXM1104188; chebi:57527), C16H23N5O16P2, charge -2, SMILES NC1=NC2=C(N=CN2[C@@H]2O[C@H](COP(=O)([O-])OP(=O)([O-])O[C@H]3O[C@H](CO)[C@@H](O)[C@H](O)[C@@H]3O)[C@@H](O)[C@H]2O)C(=O)N1
- Beta D Mannosyldiacetylchitobiosyldiphosphodolichol (MNXM4485; biggM:macchitppdol)
EC numbers: 2.4.1.132 (GDP-Man:Man1GlcNAc2-PP-dolichol alpha-1,3-mannosyltransferase)

The same reaction in each source database:
- BiGG G13MT_cho (Glycolipid 1,3-alpha-D-mannosyltransferase (CHO)): GDP C10H12N5O11P2 + H+ + Alpha-D-mannosyl-beta-D-mannosyl-diacylchitobiosyldiphosphodolichol = GDP-D-mannose + Beta-D-Mannosyldiacetylchitobiosyldiphosphodolichol
- BiGG G13MTg (Glycolipid 1 3 alpha D mannosyltransferase Golgi apparatus): GDP C10H12N5O11P2 + H+ + Alpha D mannosyl beta D mannosyl diacylchitobiosyldiphosphodolichol C43H74N2O27P2 = GDP-D-mannose + Beta D Mannosyldiacetylchitobiosyldiphosphodolichol C37H64N2O22P2
- ModelSEED rxn09507 (Glycolipid 1,3-alpha-D-mannosyltransferase, Golgi apparatus; G13MTg; Glycolipid 1,3-alpha-D-mannosyltransferase): GDP-mannose + Man-beta1->4GlcNAc-beta1->4GlcNAc-PP-Dol = GDP + alpha-D-mannosyl-beta-D-mannosyl-diacylchitobiosyldiphosphodolichol
